Pathway figure: Yin-Yang model of hair follicle regeneration tuned by Wnt/BMP signaling
Paper: The balance of Bmp6 and Wnt10b regulates the telogen-anagen transition of hair follicles. Pan Wu, et al. Cell Commun Signal. 2019;17:16. PMC6385416, F6

Caption: Yin-Yang model of hair follicle regeneration tuned by Wnt/BMP signaling. The balance of BMP6 and Wnt10b regulates the telogen-anagen transition of hair follicles. a When Wnt10b is in the dominant role, it activates the Wnt signaling pathway and inhibits BMP signaling pathway, thus activates the HFSCs. Along with the proliferation of HFSCs, hair follicles enter anagen. b When BMP6 is in the dominant role, it activates the BMP signaling pathway and inhibits Wnt signaling pathway, thus inhibits the activation of HFSCs. HFSCs keep quiescent and hair follicles stay in telogen. Epi, epithelia. SG, sebaceous gland. Bu, bulge. HG, hair germ. DP, dermal papilla. ORS, outer root sheath. The red dots indicate HFSCs express Krt15
